Reaction class: C1b-C1c:*-O1a:C1b+C1b-C1b+C1b
KEGG reaction class RC00709 (atom-type changes at the reaction centre, the different atoms and the matched atoms)

## Substrate-product pairs
L-Arginine / (2S,4S)-4-Hydroxy-L-arginine
Protein N6-[(R)-4-amino-2-hydroxybutyl]-L-lysine / [eIF5A-precursor]-deoxyhypusine
10,16-Dihydroxyhexadecanoic acid / 16-Hydroxypalmitate
Procollagen 5-hydroxy-L-lysine / Protein lysine
1-Acyl-2-oleoyl-sn-glycero-3-phosphocholine / 1-Acyl-2-[(S)-12-hydroxyoleoyl]-sn-glycero-3-phosphocholine
Carnitine / 4-Trimethylammoniobutanoate
1-Acyl-2-oleoyl-sn-glycero-3-phosphocholine / 1-Acyl-2-[(12R)-12-hydroxyoleoyl]-sn-glycero-3-phosphocholine
Dodecanoic acid / 7-Hydroxydodecanoate

## Reactions
L-Arginine + Oxygen <=> (2S,4S)-4-Hydroxy-L-arginine (R13739)
[eIF5A-precursor]-deoxyhypusine + Reduced acceptor + Oxygen <=> Protein N6-[(R)-4-amino-2-hydroxybutyl]-L-lysine + Acceptor + H2O (R04437)
16-Hydroxypalmitate + NADPH + Oxygen + H+ <=> 10,16-Dihydroxyhexadecanoic acid + NADP+ + H2O (R09460)
Protein lysine + 2-Oxoglutarate + Oxygen <=> Procollagen 5-hydroxy-L-lysine + Succinate + CO2 (R03376)
1-Acyl-2-oleoyl-sn-glycero-3-phosphocholine + Oxygen + NADH + H+ <=> 1-Acyl-2-[(S)-12-hydroxyoleoyl]-sn-glycero-3-phosphocholine + NAD+ + H2O (R03476)
4-Trimethylammoniobutanoate + 2-Oxoglutarate + Oxygen <=> Carnitine + Succinate + CO2 (R02397)
1-Acyl-2-oleoyl-sn-glycero-3-phosphocholine + 2 Ferrocytochrome b5 + Oxygen + 2 H+ <=> 1-Acyl-2-[(12R)-12-hydroxyoleoyl]-sn-glycero-3-phosphocholine + 2 Ferricytochrome b5 + H2O (R11002)
Dodecanoic acid + [Reduced NADPH---hemoprotein reductase] + Oxygen <=> 7-Hydroxydodecanoate + [Oxidized NADPH---hemoprotein reductase] + H2O (R11054)

## Pathways
Cutin, suberine and wax biosynthesis (rn00073)
Lysine degradation (rn00310)
Metabolic pathways (rn01100)

## Orthologs
gamma-butyrobetaine dioxygenase [EC:1.14.11.1] (K00471)
procollagen-lysine,2-oxoglutarate 5-dioxygenase 1 [EC:1.14.11.4] (K00473)
procollagen-lysine,2-oxoglutarate 5-dioxygenase 2 [EC:1.14.11.4] (K13645)
lysyl hydroxylase/galactosyltransferase/glucosyltransferase [EC:1.14.11.4 2.4.1.50 2.4.1.66] (K13646)
procollagen-lysine,2-oxoglutarate 5-dioxygenase, invertebrate [EC:1.14.11.4] (K13647)
cytochrome P450 family 77 subfamily A [EC:1.14.-.-] (K21995)
